MNXR103030: Phospholipase D (18:1(11Z)/18:2(9Z,12Z))

Reaction: 1-(11Z)-octadecenoyl,2-(9Z,12Z)-octadecadienoyl-sn-glycerol 3-phosphate + ethanolamine = 1-(11Z-octadecenoyl)-2-(9Z,12Z-octadecadienoyl)-sn-glycero-3-phosphoethanolamine + H2O
Not balanced or not checked.
Compounds:
- 1-(11Z)-octadecenoyl,2-(9Z,12Z)-octadecadienoyl-sn-glycerol 3-phosphate (MNXM148584; biggM:pa18111Z1829Z12Z)
- ethanolamine (MNXM218; chebi:57603), C2H8NO, charge 1, SMILES [NH3+]CCO
- 1-(11Z-octadecenoyl)-2-(9Z,12Z-octadecadienoyl)-sn-glycero-3-phosphoethanolamine (MNXM71650; slm:000031024), C41H76NO8P, charge 0, SMILES CCCCC/C=C\C/C=C\CCCCCCCC(=O)O[C@H](COC(=O)CCCCCCCCC/C=C\CCCCCC)COP(=O)([O-])OCC[NH3+]
- H2O (WATER; mnx:WATER), H2O, charge 0, SMILES [H]O[H]

The same reaction in each source database:
- BiGG PLPSD18111Z1829Z12Z (Phospholipase D (18:1(11Z)/18:2(9Z,12Z))): Ethanolamine + H+ + 1-(11Z)-octadecenoyl,2-(9Z,12Z)-octadecadienoyl-sn-glycerol 3-phosphate = H2O H2O + Phosphatidylethanolamine (18:1(11Z)/18:2(9Z,12Z))
- ModelSEED rxn35201 (phospholipase D (18:1(11Z)/18:2(9Z,12Z)); R_PLPSD18111Z1829Z12Z): H2O + phosphatidylethanolamine (18:1(11Z)/18:2(9Z,12Z)) = H+ + Aminoethanol + 1-(11Z)-octadecenoyl,2-(9Z,12Z)-octadecadienoyl-sn-glycerol 3-phosphate
